EC 7.2.1.1: NADH:ubiquinone reductase (Na+-transporting) (BRENDA) (part 3 of 7)

Metals and ions:
- [2Fe-2S]; Vibrio harveyi, Vibrio cholerae serotype O1 [Bogachev 2006, Barquera 2006]
- [2Fe-2S] (in subunit NqrF); Vibrio cholerae serotype O1 [Lin 2005]
- [2Fe-2S] (noncovalently bound to subunit NqrF); Haemophilus influenzae, Vibrio harveyi, Pseudomonas aeruginosa, Neisseria gonorrhoeae, Neisseria meningitidis, Klebsiella pneumoniae, Yersinia pestis, Salinivibrio costicola, Porphyromonas gingivalis, Vibrio alginolyticus, Shewanella putrefaciens [Bogachev 2005a]
- Fe (defined by dipole-dipole magnetic interaction measurements, the interspin distance between the [2Fe-2S]+ cluster and the NqrB subunit-bound FMN anion radical is found to be 22.5 A, which means that for the functional electron transfer between these two centers another cofactor, most likely FMN bound to the NqrC subunit, should be located); Vibrio harveyi [Bogachev 2009a]
- Fe (enzyme contains a 2Fe-2S center. Electrons flow from NADH to quinone through the FAD in subunit F, the 2Fe-2S center, the FMN in subunit C, the FMN in subunit B, and finally riboflavin. The reduction of the FMN(C) to its anionic flavosemiquinone state is the first Na+-dependent process, suggesting that reduction of this site is linked to Na+ uptake. During the reduction reaction, two FMNs are transformed to their anionic flavosemiquinone in a single kinetic step. Subsequently, FMN(C) is converted to the flavohydroquinone, accounting for the single anionic flavosemiquinone radical in the fully reduced enzyme); Vibrio cholerae serotype O1 [Juarez 2009b]
- Fe (the NqrF subunit contains one FAD and a [2Fe2S] cluster and catalyzes the initial oxidation of NADH. The Na+-NQR is proposed to increase the stability of NqrF' by stimulating the maturation of FeS centers); Vibrio cholerae serotype O1 [Tao 2008b]
- Fe (the enzyme contains 650-780 ng Fe per mg protein, which corresponds to 2.5-3.0 atoms of Fe per enzyme complex. The enzyme bears only the 2Fe-2S cluster as the sole metal-containing prosthetic group); Vibrio cholerae serotype O1 [Fadeeva 2008a]
- Fe (the enzyme contains one 2Fe-2S center, electrons flow from NADH to quinone through the FAD in subunit F, the 2Fe-2S center, the FMN in subunit C, the FMN in subunit B, and finally riboflavin. The reduction of the FMN(C) to its anionic flavosemiquinone state is the first Na+-dependent process, suggesting that reduction of this site is linked to Na+ uptake. During the reduction reaction, two FMNs are transformed to their anionic flavosemiquinone in a single kinetic step. Subsequently, FMN(C) is converted to the flavohydroquinone, accounting for the single anionic flavosemiquinone radical in the fully reduced enzyme); Vibrio cholerae serotype O1 [Juarez 2009b]
- Fe (the enzyme contains one [2Fe-2S] cluster); Vibrio harveyi [Bogachev 2009b]
- Fe-S; Vibrio cholerae serotype O1 [Tao 2006]
- Fe2+ (2 [2Fe-2S] clusters iin the NqrF subunit); Vibrio cholerae serotype O1 [Nedielkov 2013]
- Fe2+ (2 [2Fe-2S] clusters in the NqrF subunit); Vibrio cholerae serotype O1 [Shea 2013]
- Fe2+ (the enzyme contains one FeS cluster); Vibrio cholerae serotype O1 [Casutt 2011]
- Iron; Escherichia coli, Vibrio alginolyticus, Vibrio cholerae serotype O1 [Steuber 2001, Türk 2004]
- Iron (an Fe-S-cluster of the [2Fe-2S] type is involved in electron translocation); Vibrio alginolyticus [Pfenninger-Li 1996]
- Iron (contains 8 to 9 iron-sulfur clusters); Drosophila melanogaster, Paracoccus denitrificans, Chlamydomonas reinhardtii, Mus musculus, Thermus thermophilus, Escherichia coli, Homo sapiens, Bos taurus, Neurospora crassa, Arabidopsis thaliana, Yarrowia lipolytica, Caenorhabditis elegans, Klebsiella pneumoniae, Oryza sativa, Rhodomonas salina [Brandt 2006]
- Iron (contains one 2Fe-2S center. Four conserved cysteines, C70, C76, C79, and C111 in the subunit NqrF match the canonical 2Fe-2S motif); Vibrio cholerae serotype O1 [Barquera 2004]
- K+ (acts as a nonessential activator, increasing the activity and affinity for sodium. Na+-NQR contains a regulatory site for K+); Vibrio cholerae serotype O1 [Juarez 2011]
- K+ Na+-NQR undergoes significant conformational changes upon oxidoreduction, depending on the monovalent cation present (Na+, Li+, K+, or Rb+). Deprotonated acid residues are involved in the binding of cations, pointing toward a monodentate binding mode in the oxidized form of the enzyme and bidentate binding in the reduced form; Vibrio cholerae serotype O1 [Neehaul 2013]
- Li+ (in presence of Li+, transmembrane voltage is generally lower than in presence of Na+, and the pH profile of electron transfer activity does not reveal a pronounced maximum); Vibrio cholerae serotype O1 [Toulouse 2017]
- Li+ (stimulates the enzyme); Vibrio cholerae serotype O1 [Juarez 2011]
- Li+ (the wild-type enzyme is stimulated 3fold by lithium, while the mutants NqrBD397A and NqrB-D397K, that are completely insensitive to sodium, are also not stimulated by lithium. The activities of the mutants NqrBD397C, NqrB-D397E, NqrB-D397N and NqrB-D397S are stimulated by lithium, and interestingly the fraction of stimulationis greater for lithium compared to sodium); Vibrio cholerae serotype O1 [Shea 2013]
- Li+ Na+-NQR undergoes significant conformational changes upon oxidoreduction, depending on the monovalent cation present (Na+, Li+, K+, or Rb+). Deprotonated acid residues are involved in the binding of cations, pointing toward a monodentate binding mode in the oxidized form of the enzyme and bidentate binding in the reduced form. Residue D397 is one of the acid residues involved in Na+ and Li+ binding; Vibrio cholerae serotype O1 [Neehaul 2013]
- Na+ (activates); Vibrio alginolyticus [Pfenninger-Li 1996]
- Na+ (environmental Na+ can stimulate ubisemiquinone formation by the Na+-NQR and hereby enhances the production of reactive oxygen species formed during the autoxidation of reduced quinines, increasing the Na+ concentration from below 0.1 mM to 25 mM results in a 3fold stimulation of activity of the purified enzyme); Vibrio cholerae serotype O1 [Lin 2007]
- Na+ (in presence of Na+, transmembrane voltage is barely influenced by pH (6.5-8.5), while quinone reduction activity exhibits a maximum at pH 7.5-8.0); Vibrio cholerae serotype O1 [Toulouse 2017]
- Na+ (recombinant enzyme has high specific activity in presence of Na+); Vibrio cholerae serotype O1 [Barquera 2002]
- Na+ (sodium ions are indispensable components of the Na+-NQR-catalyzed reaction, therefore its rate depends on concentration of Na+ and the reaction virtually does not occur in media depleted in this ion); Haemophilus influenzae, Vibrio harveyi, Pseudomonas aeruginosa, Neisseria gonorrhoeae, Neisseria meningitidis, Klebsiella pneumoniae, Yersinia pestis, Porphyromonas gingivalis, Vibrio cholerae serotype O1, Vibrio alginolyticus, Shewanella putrefaciens [Bogachev 2005b]
- Na+ (specific requirement for sodium ions, even in the absence of sodium ions Na+-NQR is unable to translocate protons); Haemophilus influenzae, Vibrio harveyi, Pseudomonas aeruginosa, Neisseria gonorrhoeae, Neisseria meningitidis, Klebsiella pneumoniae, Azotobacter vinelandii, Yersinia pestis, Porphyromonas gingivalis, Vibrio cholerae serotype O1, Vibrio alginolyticus [Verkhovsky 2010]
- Na+ (stimulates enzyme activity); Vibrio harveyi, Salinivibrio costicola, Vibrio alginolyticus [Bogachev 2005a]
- Na+ (stimulates the enzyme); Vibrio cholerae serotype O1 [Juarez 2011]
- Na+ (the NADH oxidase activity of NQR is greatly stimulated by NaC1, but not by KCI. The concentration of Na+ required for half-maximum activation is 5.5 mM. When menadione is used as the electron acceptor, the activity is stimulated about 2fold by the addition of either 200 mM KCl or NaCl, but no specific requirement for Na+ is observed in this reaction); Haemophilus influenzae [Hayashi 1996]
- Na+ (the Na+-dependent step of the Na+-translocating NADH:ubiquinone oxidoreductase is located between the noncovalently bound FAD and the covalently bound FMN); Vibrio harveyi [Bogachev 2001]
- Na+ (the reaction catalyzed by subunits NqrA to NqrE to produce ubiquinol specifically requires Na+ for activity. The reaction catalyzed by subunit NqrF which reduces ubiquinone by a one-electron transfer pathway to produce ubisemiquinone radical does not require Na+ for activity); Vibrio alginolyticus [Hayashi 2001]
- Na+ (the wild-type enzyme's physiologic activity is stimulated 8fold in the presence of saturating amounts of sodium); Vibrio cholerae serotype O1 [Shea 2013]
- Na+ Na+-NQR undergoes significant conformational changes upon oxidoreduction, depending on the monovalent cation present (Na+, Li+, K+, or Rb+). Deprotonated acid residues are involved in the binding of cations, pointing toward a monodentate binding mode in the oxidized form of the enzyme and bidentate binding in the reduced form. Residue D397 is one of the acid residues involved in Na+ and Li+ binding; Vibrio cholerae serotype O1 [Neehaul 2013]

Activators (+):
- FAD (enzyme contains a 2Fe-2S center. Electrons flow from NADH to quinone through the FAD in subunit F, the 2Fe-2S center, the FMN in subunit C, the FMN in subunit B, and finally riboflavin. The reduction of the FMN(C) to its anionic flavosemiquinone state is the first Na+-dependent process, suggesting that reduction of this site is linked to Na+ uptake. During the reduction reaction, two FMNs are transformed to their anionic flavosemiquinone in a single kinetic step. Subsequently, FMN(C) is converted to the flavohydroquinone, accounting for the single anionic flavosemiquinone radical in the fully reduced enzyme); Vibrio cholerae serotype O1 [Juarez 2009b]
- FMN (enzyme contains a 2Fe-2S center. Electrons flow from NADH to quinone through the FAD in subunit F, the 2Fe-2S center, the FMN in subunit C, the FMN in subunit B, and finally riboflavin. The reduction of the FMN(C) to its anionic flavosemiquinone state is the first Na+-dependent process, suggesting that reduction of this site is linked to Na+ uptake. During the reduction reaction, two FMNs are transformed to their anionic flavosemiquinone in a single kinetic step. Subsequently, FMN(C) is converted to the flavohydroquinone, accounting for the single anionic flavosemiquinone radical in the fully reduced enzyme); Vibrio cholerae serotype O1 [Juarez 2009b]
- Na+ (electron transfer from the [2Fe-2S] cluster to the Cys4[Fe] center and all subsequent steps are markedly accelerated when Na+ concentration is increased from 20 miroM to 25 mM); Vibrio harveyi [Belevich 2016]

Inhibitors (-):
- Na+-NQR from Azotobacter vinelandii is not sensitive to low 2-n-heptyl-4-hydroxyquinoline-N-oxide concentrations; Azotobacter vinelandii [Verkhovsky 2010]
- Na+-NQR from Klebsiella pneumoniae is fully resistant to either Ag+ or N-ethylmaleimide; Klebsiella pneumoniae [Verkhovsky 2010]
- korormicin has no effect on the enzyme from Haemophilus influenza; Haemophilus influenzae [Verkhovsky 2010]
- not inhibited by 0.04 mM Ag+; Klebsiella pneumoniae [Vgenopoulou 2006]
- replacement of the conserved Cys377 residue with alanine in the NqrF subunit results in resistance of the enzyme to Ag+ and to other heavy metal ions; the enzyme is sensitive against SH reagents. Modification of Cys383 by heavy metal ions or by SH reagents can prevent hydride ion transport from NADH to FAD and hence interrupt the Na+-NQR activities; Vibrio harveyi [Fadeeva 2011]
- the enzyme is fully resistant to either Ag+ or N-ethylmaleimide; Azotobacter vinelandii, Klebsiella pneumoniae [Fadeeva 2008b]
- 2,5-dibromo-3-methyl-6-isopropyl-4-benzoquinone (a known inhibitor of the bc1 and b6f complexes found in mitochondria and chloroplasts, also inhibits quinone reduction by the Na+-NQR in a mixed inhibition mode. It does not just act as a simple competitor or redox mediator at the quinol oxidase site, but also as an antagonist to ubiquinone, inducing a redox bypass of the respiratory chain. The compound both acts as an inhibitor and as an alternative substrate of the Na+-NQR of Vibrio cholerae by a specific interaction with the NqrA subunit of the complex); Vibrio cholerae serotype O1 [Nedielkov 2013]
- 2-heptyl-4-hydroxyquinoline; Vibrio alginolyticus [Tokuda 1984]
- 2-heptyl-4-hydroxyquinoline N-oxide; Haemophilus influenzae, Klebsiella pneumoniae, Neisseria gonorrhoeae, Neisseria meningitidis, Porphyromonas gingivalis, Pseudomonas aeruginosa, Salinivibrio costicola, Shewanella putrefaciens, Vibrio alginolyticus, Vibrio harveyi, Yersinia pestis, Vibrio cholerae serotype O1 [Bogachev 2005a, Bogachev 2005b]
- 2-n-heptyl-4-hydroxyquinoline N-oxide; Klebsiella pneumoniae, Vibrio alginolyticus, Vibrio harveyi, Vibrio cholerae serotype O1, Vibrio cholerae O1 [Fadeeva 2008b, Beattie 1994, Fadeeva 2011, Casutt 2011, Juarez 2012, Nedielkov 2013, Strickland 2014, Ito 2017, Minato 2014]
- 2-n-heptyl-4-hydroxyquinoline N-oxide (inhibited by micromolar concentrations. In contrast to the corresponding enzymes from Vibrio harveyi and Klebsiella pneumoniae, the enzyme from Azotobacter vinelandii is resistant to low 2-n-heptyl-4-hydroxyquinoline N-oxide concentrations); Azotobacter vinelandii [Fadeeva 2008b]
- 2-n-heptyl-4-hydroxyquinoline N-oxide (submicromolar concentrations inhibit); Vibrio harveyi [Fadeeva 2008b]
- 2-n-heptyl-4-hydroxyquinoline-N-oxide; Vibrio cholerae serotype O1, Haemophilus influenzae, Klebsiella pneumoniae, Neisseria gonorrhoeae, Neisseria meningitidis, Porphyromonas gingivalis, Pseudomonas aeruginosa, Vibrio alginolyticus, Vibrio harveyi, Yersinia pestis [Tao 2008a, Verkhovsky 2010, Lin 2007]
- 3-[(2E,6E)-8-hydroxy-3,7-dimethylocta-2,6-dien-1-yl]-2-methylquinolin-4(1H)-one 2-azido-5-iodobenzoate; Vibrio cholerae serotype O1 [Ito 2017]
- 5-azido-3-[(2E,6E)-8-hydroxy-3,7-dimethylocta-2,6-dien-1-yl]-2-methylquinolin-4(1H)-one 4-iodobenzoate; Vibrio cholerae serotype O1 [Ito 2017]
- Ag+; Salinivibrio costicola, Vibrio alginolyticus, Vibrio harveyi, Azotobacter vinelandii, Haemophilus influenzae, Neisseria gonorrhoeae, Neisseria meningitidis, Porphyromonas gingivalis, Pseudomonas aeruginosa, Vibrio cholerae serotype O1, Yersinia pestis [Bogachev 2005a, Fadeeva 2008b, Verkhovsky 2010, Beattie 1994]
- Ag+ (0.001 mM, partial and very slow inhibition); Azotobacter vinelandii [Fadeeva 2008b]
- Ag+ (in the presence of Ag+, rates of NADH oxidation by membranes from the parent Vibrio cholera strain decrease to 14% (0.001 mM Ag+) of the activity observed in the absence of the inhibitor); Vibrio cholerae serotype O1 [Lin 2007]
- Ag+ (specific inhibition); Vibrio cholerae serotype O1 [Casutt 2010b]
- Ag+ (the enzyme is specifically inhibited by low concentrations of silver ions); Vibrio harveyi [Fadeeva 2011]
- Ag2+; Vibrio harveyi [Bogachev 2005a]
- Amytal (inhibitor with low affinity); Arabidopsis thaliana, Bos taurus, Caenorhabditis elegans, Chlamydomonas reinhardtii, Drosophila melanogaster, Escherichia coli, Homo sapiens, Klebsiella pneumoniae, Mus musculus, Neurospora crassa, Oryza sativa, Paracoccus denitrificans, Rhodomonas salina, Thermus thermophilus, Yarrowia lipolytica [Brandt 2006]
- annonin VI (IC50: 0.05 mM); Klebsiella pneumoniae [Vgenopoulou 2006]
- aurachin D-42 (the quinolone ring and alkyl side chain of inhibitor aurachin bind to the NqrB subunit in the regions Arg-43-Lys-54 and Trp-23-Gly-89, respectively); Vibrio cholerae serotype O1 [Ito 2017]
- capsaicin (inhibitor with low affinity); Arabidopsis thaliana, Bos taurus, Caenorhabditis elegans, Chlamydomonas reinhardtii, Drosophila melanogaster, Escherichia coli, Homo sapiens, Klebsiella pneumoniae, Mus musculus, Neurospora crassa, Oryza sativa, Paracoccus denitrificans, Rhodomonas salina, Thermus thermophilus, Yarrowia lipolytica [Brandt 2006]
- Cd2+; Salinivibrio costicola, Vibrio alginolyticus, Vibrio harveyi, Azotobacter vinelandii, Haemophilus influenzae, Klebsiella pneumoniae, Neisseria gonorrhoeae, Neisseria meningitidis, Porphyromonas gingivalis, Pseudomonas aeruginosa, Vibrio cholerae serotype O1, Yersinia pestis [Bogachev 2005a, Verkhovsky 2010]
- Cd2+ (98% inhibition at 0.1 M, addition of 0.1 M of Cd2+ to the reaction medium results in almost complete inhibition of dNADH:K3 oxidoreductase activity of membrane vesicles from the wild-type strain); Vibrio harveyi [Fadeeva 2011]
- Cu2+; Salinivibrio costicola, Vibrio alginolyticus, Vibrio harveyi, Azotobacter vinelandii, Haemophilus influenzae, Klebsiella pneumoniae, Neisseria gonorrhoeae, Neisseria meningitidis, Porphyromonas gingivalis, Pseudomonas aeruginosa, Vibrio cholerae serotype O1, Yersinia pestis [Bogachev 2005a, Verkhovsky 2010]
- Cu2+ (89% inhibition at 0.1 M, addition of 0.1 mM of Cu2+ to the reaction medium results in almost complete inhibition of dNADH:K3 oxidoreductase activity of membrane vesicles from the wild-type strain); Vibrio harveyi [Fadeeva 2011]
- diphenylene iodonium; Arabidopsis thaliana, Bos taurus, Caenorhabditis elegans, Chlamydomonas reinhardtii, Drosophila melanogaster, Escherichia coli, Homo sapiens, Klebsiella pneumoniae, Mus musculus, Neurospora crassa, Oryza sativa, Paracoccus denitrificans, Rhodomonas salina, Thermus thermophilus, Yarrowia lipolytica [Brandt 2006]
- diphenyliodonium (0.05 mM, rapid inhibition, modifies the noncovalently bound FAD of the enzyme); Vibrio harveyi [Fadeeva 2008b]
- diphenyliodonium (modifies the noncovalently bound FAD of the enzyme); Azotobacter vinelandii, Klebsiella pneumoniae [Fadeeva 2008b]
- iodoacetamide (inactivation); Vibrio cholerae serotype O1 [Shea 2013]
- korormicin; Haemophilus influenzae, Klebsiella pneumoniae, Neisseria gonorrhoeae, Neisseria meningitidis, Porphyromonas gingivalis, Pseudomonas aeruginosa, Salinivibrio costicola, Shewanella putrefaciens, Vibrio alginolyticus, Vibrio harveyi, Yersinia pestis, Vibrio cholerae serotype O1 [Bogachev 2005a, Bogachev 2005b, Nedielkov 2013, Ito 2017]
- korormicin (specifically inhibits Na+-NQR at the level of its interaction with ubiquinone); Azotobacter vinelandii, Klebsiella pneumoniae, Neisseria gonorrhoeae, Neisseria meningitidis, Porphyromonas gingivalis, Pseudomonas aeruginosa, Vibrio alginolyticus, Vibrio cholerae serotype O1, Vibrio harveyi, Yersinia pestis [Verkhovsky 2010]
- korormicin (the antibiotic specifically inhibits Na+-NQR at the level of its interaction with ubiquinone. Korormicin affects the enzyme without competition with quinone and binds the enzyme with high affinity); Vibrio harveyi [Fadeeva 2011]
- meperidin (inhibitor with low affinity); Arabidopsis thaliana, Bos taurus, Caenorhabditis elegans, Chlamydomonas reinhardtii, Drosophila melanogaster, Escherichia coli, Homo sapiens, Klebsiella pneumoniae, Mus musculus, Neurospora crassa, Oryza sativa, Paracoccus denitrificans, Rhodomonas salina, Thermus thermophilus, Yarrowia lipolytica [Brandt 2006]
- N-ethylmaleimide; Azotobacter vinelandii, Haemophilus influenzae, Neisseria gonorrhoeae, Neisseria meningitidis, Porphyromonas gingivalis, Pseudomonas aeruginosa, Vibrio alginolyticus, Vibrio cholerae serotype O1, Vibrio harveyi, Yersinia pestis [Verkhovsky 2010]
- NAD+ (competitive inhibitor); Vibrio harveyi [Bogachev 2009c]
- NADH (incubation of the aerobic enzyme with NADH in the absence of an electron acceptor, the enzyme is destroyed with a half-inactivation time of about 2 min); Vibrio alginolyticus [Pfenninger-Li 1996]
- NEM (5 mM, inhibits partially and very slowly); Azotobacter vinelandii [Fadeeva 2008b]
- NEM (5 mM, rapid inhibition); Vibrio harveyi [Fadeeva 2008b]
- Pb2+; Azotobacter vinelandii, Haemophilus influenzae, Klebsiella pneumoniae, Neisseria gonorrhoeae, Neisseria meningitidis, Porphyromonas gingivalis, Pseudomonas aeruginosa, Vibrio alginolyticus, Vibrio cholerae serotype O1, Vibrio harveyi, Yersinia pestis [Verkhovsky 2010, Fadeeva 2011]
- Piericidin A; Bos taurus [Brandt 2006]
- Rb+ presence of Rb+ induces conformational changes, indicating a changed accessibility of the sodium binding sites; Vibrio cholerae serotype O1 [Neehaul 2013]
- rolliniastatin-1; Bos taurus [Brandt 2006]
- rotenone; Bos taurus [Brandt 2006]
- Thesit (specific inhibition); Arabidopsis thaliana, Bos taurus, Caenorhabditis elegans, Chlamydomonas reinhardtii, Drosophila melanogaster, Escherichia coli, Homo sapiens, Klebsiella pneumoniae, Mus musculus, Neurospora crassa, Oryza sativa, Paracoccus denitrificans, Rhodomonas salina, Thermus thermophilus, Yarrowia lipolytica [Brandt 2006]
- Triton X-100 (specific inhibition); Arabidopsis thaliana, Bos taurus, Caenorhabditis elegans, Chlamydomonas reinhardtii, Drosophila melanogaster, Escherichia coli, Homo sapiens, Klebsiella pneumoniae, Mus musculus, Neurospora crassa, Oryza sativa, Paracoccus denitrificans, Rhodomonas salina, Thermus thermophilus, Yarrowia lipolytica [Brandt 2006]
- Zn2+; Salinivibrio costicola, Vibrio alginolyticus, Vibrio harveyi, Azotobacter vinelandii, Haemophilus influenzae, Klebsiella pneumoniae, Neisseria gonorrhoeae, Neisseria meningitidis, Porphyromonas gingivalis, Pseudomonas aeruginosa, Vibrio cholerae serotype O1, Yersinia pestis [Bogachev 2005a, Verkhovsky 2010]
- Zn2+ (93% inhibition at 0.1 M, addition of 0.1 mM of Zn2+ to the reaction medium results in almost complete inhibition of dNADH:K3 oxidoreductase activity of membrane vesicles from the wild-type strain); Vibrio harveyi [Fadeeva 2011]

Ki:
- inhibition kinetics; Vibrio cholerae serotype O1 [Juarez 2012]
- 0.0000001 mM for korormicin; Vibrio harveyi [Bogachev 2005a]
- 0.0005 mM for 2-n-heptyl-4-hydroxyquinoline N-oxide (wild-type enzyme, pH 8.0, temperature not specified in the publication); Vibrio cholerae serotype O1 [Juarez 2012]
- 0.0005 mM for 2-n-heptyl-4-hydroxyquinoline N-oxide (wild-type, pH 8.0, temperature not specified in the publication); Vibrio cholerae serotype O1 [Juarez 2012]
- 0.0012 mM for 2-n-heptyl-4-hydroxyquinoline N-oxide (mutant G141V, pH 8.0, temperature not specified in the publication); Vibrio cholerae serotype O1 [Juarez 2012]
- 0.0075 mM for 2-n-heptyl-4-hydroxyquinoline N-oxide (above, mutant G140A, pH 8.0, temperature not specified in the publication); Vibrio cholerae serotype O1 [Juarez 2012]
- 0.0075 mM for 2-n-heptyl-4-hydroxyquinoline N-oxide (mutant G140A, pH 8.0, temperature not specified in the publication); Vibrio cholerae serotype O1 [Juarez 2012]
- 11 mM for NAD+ (at 30°C, 100 mM KCl, 20 mM HEPES/Tris (pH 7.5)); Vibrio harveyi [Bogachev 2009c]

References:
[Pfenninger-Li 1996] Pfenninger-Li, X.D.; Albracht, S.P.J.; van Belzen, R.; Dimroth, P. NADH:ubiquinone oxidoreductase of Vibrio alginolyticus: Purification, properties, and reconstitution of the Na+ pump (1996), Biochemistry, 35, 6233-6242.
[Steuber 2001] Steuber, J. Na+ translocation by bacterial NADH:quinone oxidoreductases: an extension to the complex-I family of primary redox pumps (2001), Biochim. Biophys. Acta, 1505, 45-56.
[Bogachev 2001] Bogachev, A.V.; Bertsova, Y.V.; Barquera, B.; Verkhovsky, M.I. Sodium-dependent steps in the redox reaction of the Na+ motive NADH:quinone oxidoreductase from Vibrio harveyi (2001), Biochemistry, 40, 7318-7323.
[Barquera 2002] Barquera, B.; Hellwig, P.; Zhou, W.; Morgan, J.E.; Häse, C.C.; Gosink, K.K.; Nilges, M.; Bruesehoff, P.J.; Roth, A.; Lancaster, C.R.D.; Gennis, R.B. Purification and characterization of the recombinant Na+-translocating NADH:quinone oxidoreductase from Vibrio cholera (2002), Biochemistry, 41, 3781-3789.
[Tokuda 1984] Tokuda, H.; Unemoto, T. Na+ is translocated at NADH:quinone oxidoreductase segment in the respiratory chain of Vibrio alginolyticus (1984), J. Biol. Chem., 259, 7785-7790.
[Barquera 2004] Barquera, B.; Nilges, M.J.; Morgan, J.E.; Ramirez-Silva, L.; Zhou, W.; Gennis, R.B. Mutagenesis study of the 2Fe-2S center and the FAD binding site of the Na(+)-translocating NADH:ubiquinone oxidoreductase from Vibrio cholerae (2004), Biochemistry, 43, 12322-12330.
[Türk 2004] Türk, K.; Puhar, A.; Neese, F.; Bill, E.; Fritz, G.; Steuber, J. NADH oxidation by the Na+-translocating NADH:quinone oxidoreductase from Vibrio cholerae: functional role of the NqrF subunit (2004), J. Biol. Chem., 279, 21349-21355.
[Tao 2006] Tao, M.; Tuerk, K.; Diez, J.; Gruetter, M.G.; Fritz, G.; Steuber, J. Crystallization of the NADH-oxidizing domain of the Na+-translocating NADH:ubiquinone oxidoreductase from Vibrio cholerae (2006), Acta Crystallogr. Sect. F, F62, 110-112.
[Brandt 2006] Brandt, U. Energy converting NADH:quinone oxidoreductase (complex I) (2006), Annu. Rev. Biochem., 75, 69-92.
[Bogachev 2006] Bogachev, A.V.; Bertsova, Y.V.; Bloch, D.A.; Verkhovsky, M.I. Thermodynamic properties of the redox centers of Na(+)-translocating NADH:quinone oxidoreductase (2006), Biochemistry, 45, 3421-3428.
[Bogachev 2005a] Bogachev, A.V.; Verkhovsky, M.I. Na(+)-translocating NADH:quinone oxidoreductase: progress achieved and prospects of investigations (2005), Biochemistry (Moscow), 70, 143-149.
[Vgenopoulou 2006] Vgenopoulou, I.; Gemperli, A.C.; Steuber, J. Specific modification of a Na+ binding site in NADH:quinone oxidoreductase from Klebsiella pneumoniae with dicyclohexylcarbodiimide (2006), J. Bacteriol., 188, 3264-3272.
[Lin 2005] Lin, P.C.; Puhar, A.; Tuerk, K.; Piligkos, S.; Bill, E.; Neese, F.; Steuber, J. A vertebrate-type ferredoxin domain in the Na+-translocating NADH dehydrogenase from Vibrio cholerae (2005), J. Biol. Chem., 280, 22560-22563.
[Barquera 2006] Barquera, B.; Ramirez-Silva, L.; Morgan, J.E.; Nilges, M.J. A new flavin radical signal in the Na(+)-pumping NADH:quinone oxidoreductase from Vibrio cholerae. An EPR/electron nuclear double resonance investigation of the role of the covalently bound flavins in subunits B and C (2006), J. Biol. Chem., 281, 36482-36491.
[Fadeeva 2008a] Fadeeva, M.S.; Bertsova, Y.V.; Verkhovsky, M.I.; Bogachev, A.V. Site-directed mutagenesis of conserved cysteine residues in NqrD and NqrE subunits of Na+-translocating NADH:quinone oxidoreductase (2008), Biochemistry (Moscow), 73, 123-129.
[Bogachev 2009a] Bogachev, A.V.; Kulik, L.V.; Bloch, D.A.; Bertsova, Y.V.; Fadeeva, M.S.; Verkhovsky, M.I. Redox properties of the prosthetic groups of Na(+)-translocating nadh:quinone oxidoreductase. 1. Electron paramagnetic resonance study of the enzyme (2009), Biochemistry, 48, 6291-6298.
[Bogachev 2009b] Bogachev, A.V.; Bloch, D.A.; Bertsova, Y.V.; Verkhovsky, M.I. Redox properties of the prosthetic groups of Na(+)-translocating NADH:quinone oxidoreductase. 2. Study of the enzyme by optical spectroscopy (2009), Biochemistry, 48, 6299-6304.
[Tao 2008a] Tao, M.; Casutt, M.S.; Fritz, G.; Steuber, J. Oxidant-induced formation of a neutral flavosemiquinone in the Na+-translocating NADH:quinone oxidoreductase (Na+-NQR) from Vibrio cholerae (2008), Biochim. Biophys. Acta, 1777, 696-702.
[Fadeeva 2008b] Fadeeva, M.S.; Nunez, C.; Bertsova, Y.V.; Espin, G.; Bogachev, A.V. Catalytic properties of Na+-translocating NADH:quinone oxidoreductases from Vibrio harveyi, Klebsiella pneumoniae, and Azotobacter vinelandii (2008), FEMS Microbiol. Lett., 279, 116-123.
[Juarez 2009b] Juarez, O.; Morgan, J.E.; Barquera, B. The electron transfer pathway of the Na+-pumping NADH:Quinone Oxidoreductase from Vibrio cholerae (2009), J. Biol. Chem., 284, 8963-8972.
[Tao 2008b] Tao, M.; Fritz, G.; Steuber, J. The Na+-translocating NADH:quinone oxidoreductase (Na+-NQR) from Vibrio cholerae enhances insertion of FeS in overproduced NqrF subunit (2008), J. Inorg. Biochem., 102, 1366-1372.
[Bogachev 2005b] Bogachev, A.V.; Verkhovsky, M.I. Na+-translocating NADH:quinone oxidoreductase: progress achieved and prospects of investigations (2005), Biochemistry, 70, 143-149.
[Verkhovsky 2010] Verkhovsky, M.I.; Bogachev, A.V. Sodium-translocating NADH:quinone oxidoreductase as a redox-driven ion pump (2010), Biochim. Biophys. Acta, 1797, 738-746.
[Beattie 1994] Beattie, P.; Tan, K.; Bourne, R.M.; Leach, D.; Rich, P.R.; Ward, F.B. Cloning and sequencing of four structural genes for the Na+-translocating NADH-ubiquinone oxidoreductase of Vibrio alginolyticus (1994), FEBS Lett., 356, 333-338.
[Hayashi 1996] Hayashi, M.; Nakayama, Y.; Unemoto, T. Existence of Na+-translocating NADH-quinone reductase in Haemophilus influenzae (1996), FEBS Lett., 381, 174-176.
[Hayashi 2001] Hayashi, M.; Nakayama, Y.; Yasui, M.; Maeda, M.; Furuishi, K.; Unemoto, T. FMN is covalently attached to a threonine residue in the NqrB and NqrC subunits of Na+-translocating NADH-quinone reductase from Vibrio alginolyticus (2001), FEBS Lett., 488, 5-8.
[Lin 2007] Lin, P.C.; Turk, K.; Hase, C.C.; Fritz, G.; Steuber, J. Quinone reduction by the Na+-translocating NADH dehydrogenase promotes extracellular superoxide production in Vibrio cholerae (2007), J. Bacteriol., 189, 3902-3908.
[Bogachev 2009c] Bogachev, A.V.; Belevich, N.P.; Bertsova, Y.V.; Verkhovsky, M.I. Primary steps of the Na+-translocating NADH:ubiquinone oxidoreductase catalytic cycle resolved by the ultrafast freeze-quench approach (2009), J. Biol. Chem., 284, 5533-5538.
[Fadeeva 2011] Fadeeva, M.S.; Bertsova, Y.V.; Euro, L.; Bogachev, A.V. Cys377 residue in NqrF subunit confers Ag+ sensitivity of Na+-translocating NADH:quinone oxidoreductase from Vibrio harveyi (2011), Biochemistry (Moscow), 76, 186-195.
[Casutt 2010b] Casutt, M.S.; Huber, T.; Brunisholz, R.; Tao, M.; Fritz, G.; Steuber, J. Localization and function of the membrane-bound riboflavin in the Na+-translocating NADH:quinone oxidoreductase (Na+-NQR) from Vibrio cholerae (2010), J. Biol. Chem., 285, 27088-27099.
[Juarez 2011] Juarez, O.; Shea, M.E.; Makhatadze, G.I.; Barquera, B. The role and specificity of the catalytic and regulatory cation-binding sites of the Na+-pumping NADH:quinone oxidoreductase from Vibrio cholerae (2011), J. Biol. Chem., 286, 26383-26390.
[Casutt 2011] Casutt, M.S.; Nedielkov, R.; Wendelspiess, S.; Vossler, S.; Gerken, U.; Murai, M.; Miyoshi, H.; Moeller, H.M.; Steuber, J. Localization of ubiquinone-8 in the Na+-pumping NADH:quinone oxidoreductase from Vibrio cholerae (2011), J. Biol. Chem., 286, 40075-40082.
[Juarez 2012] Juarez, O.; Neehaul, Y.; Turk, E.; Chahboun, N.; DeMicco, J.M.; Hellwig, P.; Barquera, B. The role of glycine residues 140 and 141 of subunit B in the functional ubiquinone binding site of the Na+-pumping NADH:quinone oxidoreductase from Vibrio cholerae (2012), J. Biol. Chem., 287, 25678-25685.
[Nedielkov 2013] Nedielkov, R.; Steffen, W.; Steuber, J.; Moller, H.M. NMR reveals double occupancy of quinone-type ligands in the catalytic quinone binding site of the Na+-translocating NADH:quinone oxidoreductase from Vibrio cholerae (2013), J. Biol. Chem., 288, 30597-30606.
[Shea 2013] Shea, M.E.; Juarez, O.; Cho, J.; Barquera, B. Aspartic acid 397 in subunit B of the Na+-pumping NADH: quinone oxidoreductase from Vibrio cholerae forms part of a sodium binding site, is involved in cation selectivity and affects cation binding site cooperativity (2013), J. Biol. Chem., 288, 31241-31249.
[Neehaul 2013] Neehaul, Y.; Juarez, O.; Barquera, B.; Hellwig, P. Infrared spectroscopic evidence of a redox-dependent conformational change involving ion binding residue NqrB-D397 in the Na+-pumping NADH quinone oxidoreductase from Vibrio cholerae (2013), Biochemistry, 52, 3085-3093 .
[Belevich 2016] Belevich, N.; Bertsova, Y.; Verkhovskaya, M.; Baykov, A.; Bogachev, A. Identification of the coupling step in Na+-translocating NADH quinone oxidoreductase from real-time kinetics of electron transfer (2016), Biochim. Biophys. Acta, 1857, 141-149 .
[Toulouse 2017] Toulouse, C.; Claussen, B.; Muras, V.; Fritz, G.; Steuber, J. Strong pH dependence of coupling efficiency of the Na+ - translocating NADH quinone oxidoreductase (Na+-NQR) of Vibrio cholerae (2017), Biol. Chem., 398, 251-260 .
[Strickland 2014] Strickland, M.; Juarez, O.; Neehaul, Y.; Cook, D.A.; Barquera, B.; Hellwig, P. The conformational changes induced by ubiquinone binding in the Na+-pumping NADH ubiquinone oxidoreductase (Na+-NQR) are kinetically controlled by conserved glycines 140 and 141 of the NqrB subunit (2014), J. Biol. Chem., 289, 23723-23733 .
[Ito 2017] Ito, T.; Murai, M.; Ninokura, S.; Kitazumi, Y.; Mezic, K.; Cress, B.; Koffas, M.; Morgan, J.; Barquera, B.; Miyoshi, H. Identification of the binding sites for ubiquinone and inhibitors in the Na+-pumping NADH-ubiquinone oxidoreductase from Vibrio cholerae by photoaffinity labeling (2017), J. Biol. Chem., 292, 7727-7742 .
[Minato 2014] Minato, Y.; Fassio, S.; Reddekopp, R.; Häse, C. Inhibition of the sodium-translocating NADH-ubiquinone oxidoreductase [Na+-NQR] decreases cholera toxin production in Vibrio cholerae O1 at the late exponential growth phase (2014), Microb. Pathog., 66, 36-39 .